Hormonal Regulation of Plant Growth and Development
Hormonal Regulation of Plant Growth and Development. William M Gray. PLoS Biol. 2004 Sep;2(9):e311. PMC516799, Figure 3

Ethylene is perceived by a family of two-component receptors containing a consensus (unshaded) or degenerate (shaded) HK domain (H). Three of the receptors also contain a C-terminal receiver domain (R). The receptors negatively regulate ethylene response together with CTR1 in a complex on the endoplasmic reticulum membrane. Perception results in reduced receptor and CTR1 activities and activation of a MAP kinase kinase, which transmits the signal through the EIN2 membrane protein, ultimately resulting in the activation of a transcriptional cascade in the nucleus. The EIN3 and EIL1 transcription factors regulate primary response genes including ERF1, which activates a subset of secondary ethylene-induced genes involved in defense responses. EIN3/EIL1 abundance is regulated in an ethylene-dependent manner by SCF complexes containing F-box proteins encoded by the ethylene-induced genes EBF1 and EBF2. Positive- and negative-acting components of the pathway are indicated in green and red, respectively. Solid lines indicate regulation that is likely to be through direct interactions. Dotted lines indicate speculative interactions based on genetic studies.

Automatic matches of the figure's words to Homo sapiens gene names (unchecked): MAPK10, MAPK12, MAPK14, MAPK1, MAPK13, MAP2K5, ETF1, MAPK8, MAPK11, MAPK3, SLC31A1, MAP2K7, MAP2K3, MAPK9, MAP2K6, MAP2K4
